Causal activity model. Organism: Saccharomyces cerevisiae S288C.

1. ferrous iron transmembrane transporter activity, enabled by CCC1 [mutant phenotype: PMID 34203091]
   occurs in: fungal-type vacuole [PMID 34203091]
   part of: intracellular iron ion homeostasis (part of detoxification of iron ion) [PMID 34203091]

Gene products: CCC1

Model: enabled by CCC1 Scer